cis-14-isoprene (cpd36434) in ModelSEED biochemistry

formula C15H24R2, charge 0; SMILES *C/C=C(/C)CC/C=C(/C)CC/C=C(/C)C*

Synonyms: cis-1,4-polyisoprene; poly(cis-1,4-isoprene); poly[(2Z)-2-methylbut-2-ene-1,4-diyl]

MetaCyc cis-14-isoprene

Consumed in:
- O2 + cis-14-isoprene <=> (4Z,8Z)-4,8-dimethyl-12-oxotrideca-4,8-dienal (rxn41912, EC 1.13.11.85)
- O2 + cis-14-isoprene <=> (4Z,8Z,12Z,16Z,20Z)-4,8,12,16,20-pentamethyl-24-oxopentacosa-4,8,12,16,20-pentaenal + (4Z,8Z,12Z)-4,8,12-trimethyl-16-oxoheptadeca-4,8,12-trienal + (4Z,8Z,12Z,16Z,20Z,24Z)-4,8,12,16,20,24-hexamethyl-28-oxononacosa-4,8,12,16,20,24-hexaenal + (4Z,8Z,12Z,16Z)-4,8,12,16-tetramethyl-20-oxohenicosa-4,8,12,16-tetraenal (rxn43823, EC 1.13.11.ah)